Lymphopoiesis
Type: phenotype
Organism: Homo sapiens
Identifier: SIGNOR-PH111

Curated causal relations that act on it:
1. IKZF1 (DNA-binding protein Ikaros) up-regulates the activity of Lymphopoiesis (phenotype) (indirect).
  Evidence (PMID 25085254; Homo sapiens, hematopoietic stem cell): The Ikaros family of DNA binding proteins are critical regulators of lymphocyte differentiation. In multipotent hematopoietic progenitors, Ikaros supports transcriptional priming of genes promoting lymphocyte differentiation.
2. SPI1 (Transcription factor PU.1) up-regulates the activity of Lymphopoiesis (phenotype) (indirect).
  Evidence (PMID 8079170; Mus musculus, hematopoietic stem cell): Mice carrying a mutation in the PU.1 locus were generated by gene targeting. Homozygous mutant embryos died at a late gestational stage. [...]An invariant consequence of the mutation was a multilineage defect in the generation of progenitors for B and T lymphocytes, monocytes, and granulocytes. Thus, the developmental programs of lymphoid and myeloid lineages require a common genetic function likely acting at the level of a multipotential progenitor.